Thermodynamics of the reactions of 5,10-methylenetetrahydrofolate reductase (FADH2) (EC 1.7.99.5), NIST TECRDB

5-methyltetrahydrofolate(aq) + flavin-adenine dinucleotide(aq) = 5,10-methylenetetrahydrofolate(aq) + reduced flavin-adenine dinucleotide(aq)
  Katzen H.M.; Buchanan J.M.; J. Biol. Chem.; 240 825 (1965). Method: spectrophotometry. Buffer: phosphate (0.1 mol dm-3).
  - K' 0.00042, T 310.15 K, pH 6.3, rating B